Caption: L-tryptophan metabolic pathway.
Paper: Increased Indoleamine-2,3-Dioxygenase Activity Is Associated With Poor Clinical Outcome in Adults Hospitalized With Influenza in the INSIGHT FLU003Plus Study. Sarah L Pett, et al. Open Forum Infect Dis. 2018 Jan;5(1):ofx228. PMC5753217, F1
Pathway figure: L-tryptophan metabolic pathway
